# receptor activity modifying protein 2
KEGG ortholog K08448
Symbol: RAMP2

Pathways:
- Hormone signaling (map04081)
- Vascular smooth muscle contraction (map04270)

Functional classification:
- KEGG Orthology (KO) > Brite Hierarchies > Protein families: signaling and cellular processes > G protein-coupled receptors
- G protein-coupled receptors > Secretin receptor family > Others > Receptor activity modifying protein

Genes in model organisms:
- Homo sapiens (human): RAMP2
- Mus musculus (house mouse): Ramp2
- Rattus norvegicus (rat): Ramp2
- Danio rerio (zebrafish): ramp2

Cross-references:
- GO: 0001635

References:
- McLatchie LM et al. RAMPs regulate the transport and ligand specificity of the calcitonin-receptor-like receptor. Nature 393:333-9 (1998) PMID:9620797
